5-Hydroxyferuloyl-CoA (cpd08983) in ModelSEED biochemistry

formula C31H40N7O20P3S, charge -4, mass 956.0; SMILES COc1cc(/C=C/C(=O)SCCNC(=O)CCNC(=O)[C@H](O)C(C)(C)COP(=O)([O-])OP(=O)([O-])OC[C@H]2O[C@@H](n3cnc4c(N)ncnc43)[C@H](O)[C@@H]2OP(=O)([O-])[O-])cc(O)c1O; InChIKey ILSPFIPSQSFPCN-VYBUCKLUSA-J

Synonyms: 5-hydroxy-feruloyl-CoA

KEGG C12203; MetaCyc 5-HYDROXY-FERULOYL-COA

Formed in:
- ATP + CoA + 5-Hydroxyferulate <=> PPi + AMP + 5-Hydroxyferuloyl-CoA (rxn04437, EC 6.2.1.12)
- Feruloyl-CoA => 5-Hydroxyferuloyl-CoA (rxn04438)
Consumed in:
- NADPH + H+ + 5-Hydroxyferuloyl-CoA <=> NADP + CoA + 5-Hydroxyconiferaldehyde (rxn04423, EC 1.2.1.44)
- S-Adenosyl-L-methionine + 5-Hydroxyferuloyl-CoA <=> S-Adenosyl-homocysteine + H+ + Sinapoyl-CoA (rxn04432, EC 2.1.1.104)